alpha-Amyrin
KEGG compound C08615

[Properties]
Formula: C30H50O
Exact mass: 426.3862
Mol weight: 426.72

[Reactions]
(S)-2,3-Epoxysqualene <=> alpha-Amyrin (R06471, EC 5.4.99.40)

[Pathways]
Sesquiterpenoid and triterpenoid biosynthesis (map00909)

[Classification]
Lipids > PR  Prenol lipids > PR01 Isoprenoids > PR0106 C30 isoprenoids (triterpenes) > PR010617 Pachysanane triterpenoids
Phytochemical compounds > Terpenoids > Triterpenoids (C30) > Ursanes

[Comment]
beta-Amyrin

[Cross-references]
CAS: 638-95-9
PubChem: 10808
LIPIDMAPS: LMPR0106170001
KNApSAcK: C00003737
NIKKAJI: J6.928K
